# 3D-3,5/4-Trihydroxycyclohexane-1,2-dione
KEGG compound C04287
Also called: D-2,3-Diketo-4-deoxy-epi-inositol; (3R,4S,5R)-3,4,5-Trihydroxy-1,2-cyclohexanedione; 3,5/4-Trihydroxycyclohexa-1,2-dione

[Properties]
* Formula: C6H8O5
* Exact mass: 160.0372
* Mol weight: 160.12

[Reactions]
* 2,4,6/3,5-Pentahydroxycyclohexanone <=> 3D-3,5/4-Trihydroxycyclohexane-1,2-dione + H2O (R02782, EC 4.2.1.44)
* 3D-3,5/4-Trihydroxycyclohexane-1,2-dione + H2O <=> 5-Deoxy-D-glucuronate (R08603, EC 3.7.1.22)

[Pathways]
* Inositol phosphate metabolism (map00562)
* Metabolic pathways (map01100)
* Microbial metabolism in diverse environments (map01120)

[Cross-references]
* CAS: 949461-91-0
* PubChem: 6949
* ChEBI: 16145 28446
* J-GLOBAL: J2.749.622I
